Sterol biosynthetic pathway emphasizing cyclization of 2,3-oxidosqualene
Albinism and cell viability in cycloartenol synthase deficient Arabidopsis. Elena Babiychuk, et al. Plant Signal Behav. 2008 Nov;3(11):978-980. PMC2633748, F1

Sterol biosynthetic pathway emphasizing cyclization of 2,3-oxidosqualene. HMG-CoA, 3-hydroxy-3-methylglutarylcoenzyme A; HMGR, HMG-coA reductase; SQE, squalene epoxydase; LAS, lanosterol synthase; CAS, cycloartenol synthase.

Candidate Homo sapiens genes, from OCR of the figure and alias matching: CBARP
